Caption: Nodes near *symbol, key metabolism subpathway region (path:00410_2) identified by Subpathway-CorSP. The region contained key region of beta-alanine and uracil conversion. The molecules in this region formed a close-connected subpathway with high average Pcc value.
Paper: Subpathway-CorSP: Identification of metabolic subpathways via integrating expression correlations and topological features between metabolites and genes of interest within pathways. Chenchen Feng, et al. Sci Rep. 2016;6:33262. PMC5021946, F6
Pathway figure: Subpathway-CorSP: Identification of metabolic subpathways via integrating expression correlations and topological features between metabolites and genes of interest within pathways
